Relations of Homo sapiens HEXA in HumanCyc, through Pathway Commons
These relations were computed from reaction records, so a cited paper may support only one of the underlying steps.

HEXA catalyses a step that follows the step catalysed by HEXB; PGLYRP2.
HEXA catalyses a step that precedes the step catalysed by B4GALT2 [PMID 9405390]; B4GALT3 [PMID 9405390]; B4GALT5; HEXB; NAGK; SULT1C3 [PMID 8652542]; SULT1E1 [PMID 8652542].
HEXA controls consumption of N,N',N''-triacetylchitotriose; N,N'-diacetylchitobiose [PMID 758959, 2423070, 6219664, 10481922]; N-acetyl-D-hexosaminide [PMID 8652542].
HEXA controls production of 1,6-anhydro-N-acetyl-beta-muramate; N,N'-diacetylchitobiose; N-acetyl-D-glucosamine; alcohol [PMID 8652542].
HEXA is in a complex with HEXB [PMID 6458607, 11707436, 14681455, 16698036, 25645918].